Biosynthesis/ acquisition of arginine

Organism: Bacillus subtilis 168
Source: SubtiWiki functional category

Parent categories: Metabolism > Amino acid/ nitrogen metabolism > Biosynthesis/ acquisition of amino acids

Genes and their functions:
- ahrC (BSU_24250): transcriptional regulator of arginine metabolic genes
   product: transcriptional regulator (ArgR family)
   reaction: transcriptional activator/ repressor of genes involved in arginine metabolism
   cofactors: L-arginine is the co-factor required for transcription repression/ activation [PMID 18007040]
   effectors: L-arginine is the co-factor required for transcription repression/ activation [PMID 18007040]
   localization: Cytoplasm
- argB (BSU_11210): biosynthesis of arginine
   product: N-acetylglutamate 5-phosphotransferase (a.k.a. acetylglutamate kinase)
   EC: 2.7.2.8
   reaction: ATP + N-acetyl-L-glutamate => ADP + N-acetyl-L-glutamyl 5-phosphate (according to UniProt)
   localization: cytoplasm (according to Swiss-Prot)
- argC (BSU_11190): biosynthesis of arginine
   product: N-acetyl-g-glutamyl-phosphate reductase
   EC: 1.2.1.38
   reaction: N-acetyl-L-glutamate 5-semialdehyde + NADP+ + phosphate => H+ + N-acetyl-L-glutamyl 5-phosphate + NADPH (according to UniProt)
   localization: cytoplasm (according to Swiss-Prot)
- argD (BSU_11220): biosynthesis of arginine
   product: acetylornithine transaminase
   EC: 2.6.1.11
   reaction: 2-oxoglutarate + N2-acetyl-L-ornithine => L-glutamate + N-acetyl-L-glutamate 5-semialdehyde (according to UniProt)
   cofactors: PLP (according to UniProt)
   localization: cytoplasm (according to Swiss-Prot)
- argF (BSU_11250): biosynthesis of arginine
   product: ornithine carbamoyltransferase
   EC: 2.1.3.3
   reaction: carbamoyl-P + L-ornithine => H+ + L-citrulline + phosphate (according to UniProt)
   effectors: inhibited at high ornithine concentrations, inhibition is enhanced by interaction with rocF in the presence of exogenous arginine (1 mM) [PMID 4216455]
   localization: cytoplasm (according to Swiss-Prot)
- argG (BSU_29450): biosynthesis of arginine
   product: argininosuccinate synthase, reversible
   EC: 6.3.4.5
   reaction: ATP + L-aspartate + L-citrulline => 2-(N-L-arginino)succinate + AMP + diphosphate + H+ (according to UniProt)
   modification: S-cysteinylation after diamide stress (C187) [PMID 17611193]; phosphorylated on Arg-262 [PMID 22517742]
   localization: cytoplasm (according to Swiss-Prot)
- argH (BSU_29440): biosynthesis of arginine
   product: argininosuccinate lyase
   EC: 4.3.2.1
   reaction: 2-(Nω-L-arginino)succinate => fumarate + L-arginine (according to UniProt)
   localization: cytoplasm (according to Swiss-Prot)
- argJ (BSU_11200): biosynthesis of arginine
   product: N-acetylglutamate synthase
   EC: 2.3.1.35
   reaction: L-glutamate + N2-acetyl-L-ornithine => L-ornithine + N-acetyl-L-glutamate (according to UniProt); acetyl-CoA + L-glutamate => CoA + H+ + N-acetyl-L-glutamate (according to UniProt)
   modification: ArgJ has been shown to be synthesized as a precursor protein that undergoes proteolytic cleavage, leading to the formation of α and β subunits that assemble into heterodimeric or heterotetrameric molecules. [PMID 11320085]
   localization: cytoplasm (according to Swiss-Prot)
- artP (BSU_23980): arginine uptake
   product: high affinity arginine ABC transporter (binding protein)
   reaction: binding of extracellular arginine
   localization: attached to the membrane via artQ [PMID 10092453]; extracellular (signal peptide) [PMID 18957862], membrane [PMID 18763711]
- artQ (BSU_23970): arginine uptake
   product: high affinity arginine ABC transporter (permease)
   reaction: transport of arginine
   localization: cell membrane [PMID 18763711]
- artR (BSU_23960): arginine uptake
   product: high affinity arginine ABC transporter (ATP-binding protein)
   localization: cell membrane (via artQ)
- carA (BSU_11230): biosynthesis of arginine
   product: carbamoyl-P transferase (arginine) (subunit A)
   EC: 6.3.5.5
   reaction: 2 ATP + H2O + bicarbonate + L-glutamine => 2 ADP + carbamoyl-P + 2 H+ + L-glutamate + phosphate (according to UniProt)
- carB (BSU_11240): biosynthesis of arginine
   product: carbamoyl-P transferase (arginine) (subunit B)
   EC: 6.3.5.5
   reaction: 2 ATP + H2O + bicarbonate + L-glutamine => 2 ADP + carbamoyl-P + 2 H+ + L-glutamate + phosphate (according to UniProt)
- rocC (BSU_37760): arginine, ornithine and citrulline uptake
   product: major transporter for arginine
   reaction: uptake of arginine [PMID 38483038]
   localization: cell membrane (according to UniProt)
- rocE (BSU_40330): arginine, ornithine and citrulline uptake
   product: amino acid permease
   localization: cell membrane (according to UniProt),  membrane associated [PMID 18763711]
- sr1 (BSU_14629): control of arginine metabolism, glycolysis, and sporulation
   product: small regulatory RNA, regulatory peptide
   reaction: hybridizes to ahrC and kinA mRNA and inhibits ahrC and kinA translation [PMID 34478554, 17020585]; Interactions; ahrC mRNA-sr1 RNA [PMID 20444087]; kinA mRNA-sr1 RNA [PMID 34478554]; csrA-sr1 RNA to promote base pairing between the sr1 RNA and the ahrC mRNA and to control arginine metabolism [PMID 31043113]; The peptide
